Organism: Drosophila yakuba (Fruit fly)

Sub-pathway: L-methionine from S-methyl-5-thio-alpha-D-ribose 1-phosphate
Step 1 of 6: Methylthioribose-1-phosphate isomerase, gene GE23315, UniProt B4PNE2, EC 5.3.1.23
  5-(methylsulfanyl)-alpha-D-ribose 1-phosphate = 5-(methylsulfanyl)-D-ribulose 1-phosphate [RHEA:19989]
  Location: Cytoplasm. Nucleus
  Function: Catalyzes the interconversion of methylthioribose-1-phosphate (MTR-1-P) into methylthioribulose-1-phosphate (MTRu-1-P).
  Evidence for the pathway: by sequence model
Step 2 of 6: Probable methylthioribulose-1-phosphate dehydratase, gene GE17104, UniProt B4Q2F5, EC 4.2.1.109
  5-(methylsulfanyl)-D-ribulose 1-phosphate = 5-methylsulfanyl-2,3-dioxopentyl phosphate + H2O [RHEA:15549]
  Cofactors: Zn(2+)
  Location: Cytoplasm
  Function: Catalyzes the dehydration of methylthioribulose-1-phosphate (MTRu-1-P) into 2,3-diketo-5-methylthiopentyl-1-phosphate (DK-MTP-1-P).
  Evidence for the pathway: by sequence model
Step 3 of 6: Enolase-phosphatase E1, gene GE25301, UniProt B4PV71, EC 3.1.3.77
  5-methylsulfanyl-2,3-dioxopentyl phosphate + H2O = 1,2-dihydroxy-5-(methylsulfanyl)pent-1-en-3-one + phosphate [RHEA:21700]
  Cofactors: Mg(2+)
  Location: Cytoplasm. Nucleus
  Evidence for the pathway: by sequence model
Step 4 of 6: Enolase-phosphatase E1, gene GE25301, UniProt B4PV71, EC 3.1.3.77
  5-methylsulfanyl-2,3-dioxopentyl phosphate + H2O = 1,2-dihydroxy-5-(methylsulfanyl)pent-1-en-3-one + phosphate [RHEA:21700]
  Cofactors: Mg(2+)
  Location: Cytoplasm. Nucleus
  Function: Bifunctional enzyme that catalyzes the enolization of 2,3-diketo-5-methylthiopentyl-1-phosphate (DK-MTP-1-P) into the intermediate 2-hydroxy-3-keto-5-methylthiopentenyl-1-phosphate (HK-MTPenyl-1-P), which is then dephosphorylated to form the acireductone 1,2-dihydroxy-3-keto-5-methylthiopentene (DHK-MTPene).
  Evidence for the pathway: by sequence model

Pathway: L-methionine biosynthesis via salvage pathway (amino-acid biosynthesis) in Drosophila yakuba (Fruit fly).
